Curated chemical-gene interactions, Comparative Toxicogenomics Database
Organism: Homo sapiens

Interactions in context:
- GSTP1 protein results in increased glutathionylation of the compound (PMID 9281308)

Compound: chrysene,2-diol-3,4-epoxide-1 (MeSH C021977)
